A biochemical reaction

Equation
L-Lysine <=> L-Pipecolate + Ammonia

Compounds
Ammonia (C00014, NH3)
L-Lysine (C00047, C6H14N2O2)
L-Pipecolate (C00408, C6H11NO2)

Substrate-product pairs
L-Lysine / L-Pipecolate (RC00354)

The reaction described above: L-lysine ammonia-lyase (cyclizing; ammonia-forming)
KEGG reaction R10277

Enzymes
L-lysine cyclodeaminase (EC 4.3.1.28)

Cross-references
RHEA: 34306
